Nucleotide Salvage Pathway in Escherichia coli str. K-12 substr. MG1655
Subsystem of iJR904, a genome-scale metabolic model of Escherichia coli str. K-12 substr. MG1655. It holds 86 reactions and 37 genes.

- AMP + H2O => Adenine + Alpha-D-Ribose 5-phosphate in the cytosol. AMP nucleosidase (EC 3.2.2.4), encoded by amn. MetaNetX MNXR95827.
- Adenine + H2O + H+ => Hypoxanthine + Ammonium in the cytosol. Adenine deaminase (EC 3.5.4.2), encoded by adeD. Rhea 23690, 23689; KEGG R01244; MetaNetX MNXR95443.
- Hypoxanthine + 5-Phospho-alpha-D-ribose 1-diphosphate => IMP + Diphosphate in the cytosol. Hypoxanthine phosphoribosyltransferase (Hypoxanthine) (EC 2.4.2.8), encoded by gpt or hpt. Rhea 17976, 17974; KEGG R01132; MetaNetX MNXR100752.
- H2O + IMP => Inosine + Phosphate in the cytosol. 5'-nucleotidase (IMP) (EC 3.1.3.5, 3.1.3.99), encoded by ushA. Rhea 27721, 27718; KEGG R01126; MetaNetX MNXR102030.
- ATP + Inosine => ADP + H+ + IMP in the cytosol. Insosine kinase (EC 2.7.1.73), encoded by gsk. Rhea 21142, 21143; KEGG R01131; MetaNetX MNXR100845.
- Inosine + Phosphate <=> Hypoxanthine + Alpha-D-Ribose 1-phosphate in the cytosol. Purine-nucleoside phosphorylase (Inosine) (EC 2.4.2.15, 2.4.2.1), encoded by xapA or deoD. Rhea 27649, 27647; KEGG R01863; MetaNetX MNXR103347.
- Deoxyinosine + Phosphate <=> 2-Deoxy-D-ribose 1-phosphate + Hypoxanthine in the cytosol. Purine-nucleoside phosphorylase (Deoxyinosine) (EC 2.4.2.1, 2.4.2.4), encoded by xapA or deoD. Rhea 27750, 27751; KEGG R02748; MetaNetX MNXR103348.
- Deoxyuridine + Phosphate <=> 2-Deoxy-D-ribose 1-phosphate + Uracil in the cytosol. Deoxyuridine phosphorylase (EC 2.4.2.3, 2.4.2.1, 2.4.2.4, 2.4.2.2), encoded by deoA or deoD. Rhea 22825, 22824; KEGG R02484; MetaNetX MNXR97818.
- Deoxyadenosine + Phosphate <=> 2-Deoxy-D-ribose 1-phosphate + Adenine in the cytosol. Purine-nucleoside phosphorylase (Deoxyadenosine) (EC 2.4.2.1), encoded by xapA or deoD. Rhea 27743, 27742; KEGG R02557; MetaNetX MNXR103344.
- Deoxyguanosine + Phosphate <=> 2-Deoxy-D-ribose 1-phosphate + Guanine in the cytosol. Purine-nucleoside phosphorylase (Deoxyguanosine) (EC 2.4.2.1, 2.4.2.4), encoded by xapA or deoD. Rhea 27741, 27738; KEGG R01969; MetaNetX MNXR103346.
- Phosphate + Thymidine <=> 2-Deoxy-D-ribose 1-phosphate + Thymine in the cytosol. Thymidine phosphorylase (EC 2.4.2.4, 2.4.2.2), encoded by deoA. Rhea 16040, 16038; KEGG R01570; MetaNetX MNXR104887.
- Guanine + H2O + H+ => Ammonium + Xanthine in the cytosol. Guanine deaminase (EC 3.5.4.3), encoded by guaD. Rhea 14665, 14667; KEGG R01676; MetaNetX MNXR100464.
- Phosphate + Xanthosine <=> Alpha-D-Ribose 1-phosphate + Xanthine in the cytosol. Purine-nucleoside phosphorylase (Xanthosine) (EC 2.4.2.1, 2.4.2.-), encoded by xapA or deoD. Rhea 27639, 27638; KEGG R02297; MetaNetX MNXR103349.
- Guanosine + Phosphate <=> Guanine + Alpha-D-Ribose 1-phosphate in the cytosol. Purine-nucleoside phosphorylase (Guanosine) (EC 2.4.2.15, 2.4.2.1), encoded by xapA or deoD. Rhea 13236, 13234; KEGG R02147; MetaNetX MNXR103345.
- Guanine + 5-Phospho-alpha-D-ribose 1-diphosphate => GMP + Diphosphate in the cytosol. Guanine phosphoribosyltransferase (EC 2.4.2.8, 2.4.2.7, 2.4.2.22), encoded by gpt or hpt. Rhea 25427, 25426; KEGG R01229; MetaNetX MNXR100409.
- ATP + GMP <=> ADP + GDP in the cytosol. Guanylate kinase (GMP:ATP) (EC 2.7.4.8), encoded by gmk. Rhea 20783, 20782; KEGG R00332; MetaNetX MNXR100144.
- GMP + H2O => Guanosine + Phosphate in the cytosol. 5'-nucleotidase (GMP) (EC 3.1.3.5), encoded by ushA. Rhea 27715, 27716; KEGG R01227; MetaNetX MNXR100381.
- ATP + Guanosine => ADP + GMP + H+ in the cytosol. Guanosine kinase (EC 2.7.1.73), encoded by gsk. Rhea 27711, 27710; KEGG R01228; MetaNetX MNXR100432.
- Phosphate + Uridine <=> Alpha-D-Ribose 1-phosphate + Uracil in the cytosol. Pyrimidine-nucleoside phosphorylase (uracil) (EC 2.4.2.3, 2.4.2.2), encoded by udp. Rhea 24391, 24388; KEGG R01876; MetaNetX MNXR103377.
- Adenosine + Phosphate <=> Adenine + Alpha-D-Ribose 1-phosphate in the cytosol. Purine-nucleoside phosphorylase (Adenosine) (EC 2.4.2.1), encoded by xapA or deoD. Rhea 27644, 27645; KEGG R01561; MetaNetX MNXR103343.
- Adenine + 5-Phospho-alpha-D-ribose 1-diphosphate => AMP + Diphosphate in the cytosol. Adenine phosphoribosyltransferase (EC 2.4.2.8, 2.4.2.7), encoded by apt. Rhea 16610, 16612; KEGG R00190; MetaNetX MNXR95482.
- 5-Phospho-alpha-D-ribose 1-diphosphate + Uracil => Diphosphate + UMP in the cytosol. Uracil phosphoribosyltransferase (EC 2.4.2.9), encoded by upp. Rhea 13018, 13019; KEGG R00966; MetaNetX MNXR105142.
- H2O + UMP => Phosphate + Uridine in the cytosol. 5'-nucleotidase (UMP) (EC 3.1.3.5), encoded by ushA. Rhea 29362, 29360; KEGG R00963; MetaNetX MNXR102032.
- GTP + Uridine => GDP + H+ + UMP in the cytosol. Uridine kinase (GTP:Uridine) (EC 2.7.1.48), encoded by udk. Rhea 27650, 27651; KEGG R00968; MetaNetX MNXR105163.
- ATP + UMP <=> ADP + UDP in the cytosol. UMP kinase (EC 2.7.4.4, 2.7.4.22, 2.7.4.14), encoded by pyrH or cmk. Rhea 24400, 24402; KEGG R00158; MetaNetX MNXR105118.
- 5-Phospho-alpha-D-ribose 1-diphosphate + Xanthine => Diphosphate + Xanthosine 5'-phosphate in the cytosol. Xanthine phosphoribosyltransferase (EC 2.4.2.8, 2.4.2.22), encoded by gpt. Rhea 10800, 10803; KEGG R02142; MetaNetX MNXR105243.
- H2O + Xanthosine 5'-phosphate => Phosphate + Xanthosine in the cytosol. 5'-nucleotidase (XMP) (EC 3.1.3.5), encoded by ushA. Rhea 28532, 28530; KEGG R02719; MetaNetX MNXR102029.
- P1,P4-Bis(5'-adenosyl) tetraphosphate + H2O => 2 ADP + 2 H+ in the cytosol. Ap4A hydrolase (EC 3.6.1.41), encoded by apaH. Rhea 24254, 24253; KEGG R00125; MetaNetX MNXR95856.
- P1,P5-Bis(5'-adenosyl) pentaphosphate + H2O => ADP + ATP + 2 H+ in the cytosol. Ap5A hydrolase (EC 3.6.1.61), encoded by apaH. Rhea 30528, 30530; KEGG R09880; MetaNetX MNXR95859.
- AMP + ATP <=> 2 ADP in the cytosol. Adenylate kinase (EC 2.7.4.3), encoded by adk. Rhea 12975, 12973; KEGG R00127; MetaNetX MNXR95450.
- AMP + GTP <=> ADP + GDP in the cytosol. Adentylate kinase (GTP) (EC 2.7.4.10, 2.7.4.4), encoded by adk. Rhea 29865, 29863; MetaNetX MNXR95452.
- AMP + ITP <=> ADP + IDP in the cytosol. Adentylate kinase (ITP), encoded by adk. Rhea 29868, 29870; MetaNetX MNXR95453.
- ATP => CAMP + Diphosphate in the cytosol. Adenylate cyclase (EC 4.6.1.1), encoded by cyaA. Rhea 15389, 15390; KEGG R00089; MetaNetX MNXR95444.
- CMP + H2O => Cytosine + Alpha-D-Ribose 5-phosphate in the cytosol. CMP nucleosidase (EC 3.2.2.10), no gene assigned. MetaNetX MNXR96804.
- Cytosine + H2O + H+ => Ammonium + Uracil in the cytosol. Cytosine deaminase (EC 3.5.4.1), encoded by codA. Rhea 20605, 20606; KEGG R00974; MetaNetX MNXR96927.
- ATP + CMP <=> ADP + CDP in the cytosol. Cytidylate kinase (CMP) (EC 2.7.4.25, 2.7.4.14), encoded by cmk. Rhea 11603, 11601; KEGG R00512; MetaNetX MNXR97047.
- ATP + CDP <=> ADP + CTP in the cytosol. Nucleoside-diphosphate kinase (ATP:CDP) (EC 2.7.4.6), encoded by ndk. Rhea 25240, 25239; KEGG R00570; MetaNetX MNXR101936.
- CTP + H2O => CMP + H+ + Diphosphate in the cytosol. Nucleoside triphosphate pyrophosphorylase (ctp) (EC 3.6.1.8, 3.6.1.9, 3.6.1.65), encoded by mazG. Rhea 27765, 27763; KEGG R00515; MetaNetX MNXR102053.
- CTP + Reduced thioredoxin => DCTP + H2O + Oxidized thioredoxin in the cytosol. Ribonucleoside triphosphate reductase  CTP (EC 1.17.4.2), encoded by nrdD. KEGG R02022; MetaNetX MNXR104076.
- DCTP + H2O + H+ => DUTP + Ammonium in the cytosol. DCTP deaminase (EC 3.5.4.13), encoded by dcd. Rhea 22683, 22681; KEGG R02325; MetaNetX MNXR97201.
- DUTP + H2O => DUMP + H+ + Diphosphate in the cytosol. DUTP diphosphatase (EC 3.6.1.-, 3.6.1.23, 3.6.1.9), encoded by dut. Rhea 10251, 10249; KEGG R02100; MetaNetX MNXR97822.
- DUMP + H2O => Deoxyuridine + Phosphate in the cytosol. 5'-nucleotidase (dUMP) (EC 3.1.3.5, 3.1.3.89), encoded by ushA. Rhea 29358, 29355; KEGG R02102; MetaNetX MNXR102028.
- ATP + Deoxyuridine => ADP + DUMP + H+ in the cytosol. Deoxyuridine kinase (ATP:Deoxyuridine) (EC 2.7.1.145, 2.7.1.21), encoded by tdk. Rhea 28209, 28206; KEGG R02099; MetaNetX MNXR97817.
- ATP + DUMP <=> ADP + DUDP in the cytosol. Uridylate kinase (dUMP) (EC 2.7.4.13, 2.7.4.4, 2.7.4.9), encoded by pyrH. Rhea 30658, 30655; KEGG R02098; MetaNetX MNXR105160.
- ATP + DUDP <=> ADP + DUTP in the cytosol. Nucleoside-diphosphate kinase (ATP:dUDP) (EC 2.7.4.6), encoded by ndk. Rhea 28584, 28583; KEGG R02331; MetaNetX MNXR101938.
- DUMP + 5,10-Methylenetetrahydrofolate => 7,8-Dihydrofolate + DTMP in the cytosol. Thymidylate synthase (EC 2.1.1.45), encoded by thyA. Rhea 12106, 12104; KEGG R02101; MetaNetX MNXR104889.
- ATP + DTMP <=> ADP + DTDP in the cytosol. DTMP kinase (EC 2.7.4.13, 2.7.4.12, 2.7.4.9), encoded by tmk. Rhea 13520, 13518; KEGG R02094; MetaNetX MNXR97804.
- ATP + DTDP <=> ADP + DTTP in the cytosol. Nucleoside-diphosphate kinase (ATP:dTDP) (EC 2.7.4.6), encoded by ndk. Rhea 27682, 27684; KEGG R02093; MetaNetX MNXR101937.
- DTTP + H2O => DTMP + H+ + Diphosphate in the cytosol. Nucleoside triphosphate pyrophosphorylase (dttp) (EC 3.6.1.19, 3.6.1.9), encoded by mazG. Rhea 28537, 28534; KEGG R11323; MetaNetX MNXR97809.
- DTMP + H2O => Phosphate + Thymidine in the cytosol. 5'-nucleotidase (dTMP) (EC 3.1.3.35, 3.1.3.89, 3.1.3.5), encoded by ushA. Rhea 11081, 11083; KEGG R01569; MetaNetX MNXR102035.
- ATP + Thymidine => ADP + DTMP + H+ in the cytosol. Thymidine kinase (ATP:thymidine) (EC 2.7.1.145, 2.7.1.21), encoded by tdk. Rhea 19130, 19132; KEGG R01567; MetaNetX MNXR104885.
- ATP + DCDP <=> ADP + DCTP in the cytosol. Nucleoside-diphosphate kinase (ATP:dCDP) (EC 2.7.4.6), encoded by ndk. Rhea 27678, 27681; KEGG R02326; MetaNetX MNXR101939.
- DCTP + H2O => DCMP + H+ + Diphosphate in the cytosol. Nucleoside triphosphate pyrophosphorylase (dctp) (EC 3.6.1.9, 3.6.1.12, 3.6.1.65), encoded by mazG. Rhea 22637, 22636; KEGG R01668; MetaNetX MNXR97203.
- ATP + DCMP <=> ADP + DCDP in the cytosol. Cytidylate kinase (dCMP) (EC 2.7.4.13, 2.7.4.14, 2.7.4.25), encoded by cmk. Rhea 25096, 25094; KEGG R01665; MetaNetX MNXR97053.
- DCMP + H2O => Deoxycytidine + Phosphate in the cytosol. 5'-nucleotidase (dCMP) (EC 3.1.3.5, 3.1.3.89), encoded by ushA. Rhea 29364, 29365; KEGG R01664; MetaNetX MNXR102033.
- Deoxycytidine + H2O + H+ => Deoxyuridine + Ammonium in the cytosol. Deoxycytidine deaminase (EC 3.5.4.5), encoded by cdd. Rhea 13436, 13434; KEGG R02485; MetaNetX MNXR97207.
- CDP + Reduced thioredoxin => DCDP + H2O + Oxidized thioredoxin in the cytosol. Ribonucleoside-diphosphate reductase (CDP) (EC 1.17.4.1), encoded by (nrdA and nrdB) or (nrdE and nrdF). KEGG R02024; MetaNetX MNXR104064.
- P1,P4-Bis(5'-guanosyl) tetraphosphate + H2O => 2 GDP + 2 H+ in the cytosol. Gp4G hydrolase, encoded by apaH. Rhea 30204, 30205; MetaNetX MNXR100398.
- ATP + GDP <=> ADP + GTP in the cytosol. Nucleoside-diphosphate kinase (ATP:GDP) (EC 2.7.4.6), encoded by ndk. Rhea 27689, 27686; KEGG R00330; MetaNetX MNXR96119.
- ATP + UDP <=> ADP + UTP in the cytosol. Nucleoside-diphosphate kinase (ATP:UDP) (EC 2.7.4.6), encoded by ndk. Rhea 25101, 25098; KEGG R00156; MetaNetX MNXR101935.
- H2O + UTP => H+ + Diphosphate + UMP in the cytosol. Nucleoside triphosphate pyrophosphorylase (utp) (EC 3.6.1.8, 3.6.1.9), encoded by mazG. Rhea 29397, 29398; KEGG R00662; MetaNetX MNXR102055.
- Reduced thioredoxin + UTP => DUTP + H2O + Oxidized thioredoxin in the cytosol. Ribonucleoside triphosphate reductase  UTP (EC 1.17.4.2), encoded by nrdD. KEGG R02023; MetaNetX MNXR104079.
- CMP + H2O => Cytidine + Phosphate in the cytosol. 5'-nucleotidase (CMP) (EC 3.1.3.5, 3.1.3.91), encoded by ushA. Rhea 29370, 29368; KEGG R00511; MetaNetX MNXR102034.
- Cytidine + H2O + H+ => Ammonium + Uridine in the cytosol. Cytidine deaminase (EC 3.5.4.5), encoded by cdd. Rhea 16069, 16070; KEGG R01878; MetaNetX MNXR97039.
- Cytidine + GTP => CMP + GDP + H+ in the cytosol. Cytidine kinase (GTP) (EC 2.7.1.48, 2.7.1.213), encoded by udk. Rhea 28165, 28164; KEGG R00517; MetaNetX MNXR97042.
- AMP + H2O => Adenosine + Phosphate in the cytosol. 5'-nucleotidase (AMP) (EC 3.1.3.5), encoded by ushA. Rhea 29376, 29378; KEGG R00183; MetaNetX MNXR102037.
- Adenosine + H2O + H+ => Inosine + Ammonium in the cytosol. Adenosine deaminase (EC 3.5.4.4), encoded by add. Rhea 24411, 24408; KEGG R01560; MetaNetX MNXR95432.
- Adenosine + ATP => ADP + AMP + H+ in the cytosol. Adenosine kinase (EC 2.7.1.74, 2.7.1.20), encoded by adk. Rhea 20827, 20824; KEGG R00185; MetaNetX MNXR95456.
- GTP + H2O => GMP + H+ + Diphosphate in the cytosol. Nucleoside triphosphate pyrophosphorylase (gtp) (EC 3.6.1.8, 3.6.1.-, 3.6.1.9), encoded by mazG or mutT. Rhea 29391, 29392; KEGG R00426; MetaNetX MNXR102052.
- ATP + H2O => AMP + H+ + Diphosphate in the cytosol. Nucleoside triphosphate pyrophosphorylase (atp) (EC 3.6.1.8, 3.6.1.9), encoded by mazG. Rhea 14248, 14247; KEGG R00087; MetaNetX MNXR102054.
- GTP + H2O => Guanosine + Inorganic triphosphate in the cytosol. Nucleoside triphosphate tripolyhydrolase, encoded by dgt. Rhea 30562, 30559; MetaNetX MNXR102058.
- ADP + Reduced thioredoxin => DADP + H2O + Oxidized thioredoxin in the cytosol. Ribonucleoside-diphosphate reductase (ADP) (EC 1.17.4.1), encoded by nrdA and nrdB. KEGG R02017; MetaNetX MNXR104060.
- ATP + DAMP <=> ADP + DADP in the cytosol. Deoxyadenylate kinase (EC 2.7.4.11, 2.7.4.13, 2.7.4.3), encoded by adk. Rhea 23100, 23103; KEGG R01547; MetaNetX MNXR96117.
- ATP + DADP <=> ADP + DATP in the cytosol. Nucleoside-diphosphate kinase (ATP:dADP) (EC 2.7.4.6), encoded by ndk. Rhea 27675, 27674; KEGG R01137; MetaNetX MNXR101940.
- DATP + H2O => DAMP + H+ + Diphosphate in the cytosol. Nucleoside triphosphate pyrophosphorylase (datp) (EC 3.6.1.19, 3.6.1.9), encoded by mazG. Rhea 28336, 28337; MetaNetX MNXR97173.
- DAMP + H2O => Deoxyadenosine + Phosphate in the cytosol. 5'-nucleotidase (dAMP) (EC 3.1.3.5, 3.1.3.89), encoded by ushA. Rhea 29371, 29374; KEGG R02088; MetaNetX MNXR102036.
- Deoxyadenosine + H2O + H+ => Deoxyinosine + Ammonium in the cytosol. Deoxyadenosine deaminase (EC 3.5.4.4), encoded by add. Rhea 28193, 28190; KEGG R02556; MetaNetX MNXR97076.
- GDP + Reduced thioredoxin => DGDP + H2O + Oxidized thioredoxin in the cytosol. Ribonucleoside-diphosphate reductase (GDP) (EC 1.17.4.1), encoded by nrdA and nrdB. KEGG R02019; MetaNetX MNXR104062.
- ATP + DGMP <=> ADP + DGDP in the cytosol. Deoxyguanylate kinase (dGMP:ATP) (EC 2.7.4.13, 2.7.4.12, 2.7.4.8), encoded by gmk. Rhea 12697, 12699; KEGG R02090; MetaNetX MNXR97320.
- ATP + DGDP <=> ADP + DGTP in the cytosol. Nucleoside-diphosphate kinase (ATP:dGDP) (EC 2.7.4.6), encoded by ndk. Rhea 27692, 27690; KEGG R01857; MetaNetX MNXR96118.
- DGTP + H2O => DGMP + H+ + Diphosphate in the cytosol. Nucleoside triphosphate pyrophosphorylase (dgtp) (EC 3.6.1.-, 3.6.1.19, 3.6.1.9), encoded by mutT or mazG. Rhea 28364, 28363; KEGG R01855; MetaNetX MNXR102049.
- DGMP + H2O => Deoxyguanosine + Phosphate in the cytosol. 5'-nucleotidase (dGMP) (EC 3.1.3.5, 3.1.3.89), encoded by ushA. Rhea 29382, 29380; KEGG R01968; MetaNetX MNXR102038.
- DGTP + H2O => Deoxyguanosine + Inorganic triphosphate in the cytosol. Nucleoside triphosphate tripolyhydrolase (EC 3.1.5.1), encoded by dgt. Rhea 15196, 15195; KEGG R01856; MetaNetX MNXR102057.
- Reduced thioredoxin + UDP => DUDP + H2O + Oxidized thioredoxin in the cytosol. Ribonucleoside-diphosphate reductase (UDP) (EC 1.17.4.1), encoded by nrdA and nrdB. KEGG R02018; MetaNetX MNXR104066.
- ATP + Reduced thioredoxin => DATP + H2O + Oxidized thioredoxin in the cytosol. Ribonucleoside triphosphate reductase  ATP (EC 1.17.4.2), encoded by nrdD. KEGG R02014; MetaNetX MNXR104070.
- GTP + Reduced thioredoxin => DGTP + H2O + Oxidized thioredoxin in the cytosol. Ribonucleoside triphosphate reductase  GTP (EC 1.17.4.2), encoded by nrdD. KEGG R02020; MetaNetX MNXR104073.

Genes: amn, apaH, add, adeD, adk, cyaA, apt, dcd, cdd, codA, gmk, udk, cmk, tmk, tdk, deoA, deoD, dut, guaD, gpt, hpt, gsk, ndk, ushA, mutT, mazG, xapA, dgt, udp, nrdA, nrdB, nrdE, nrdF, nrdD, pyrH, upp, thyA